Reaction: 1,2-Diacyl-sn-glycerol(18:2(9Z,12Z)/16:0) (MNXM1091552) + Phosphatidylcholine(18:0/16:1(9Z)) (MNXM1093750) = 1-18:0-2-lysophosphatidylcholine (MNXM1091651) + Triacylglycerol (18:2(9Z,12Z)/16:0/16:1(9Z)) (MNXM1094222)
Not balanced or not checked.

The same reaction in each source database:
- BiGG: 1-18:0-2-lysophosphatidylcholine + Triacylglycerol (18:2(9Z,12Z)/16:0/16:1(9Z)) = Phosphatidylcholine(18:0/16:1(9Z)) + 1,2-Diacyl-sn-glycerol(18:2(9Z,12Z)/16:0)

Names: Phospholipid: diacylglycerol acyltransferase (18:2(9Z,12Z)/16:0/16:1(9Z))

Source identifiers: BiGG PLDAGAT_LNA_PALM_HDE_PC_4_c
MetaNetX MNXR161567
